KCNQ2
Type: protein
Organism: Homo sapiens
Identifier: O43526
Protein name: Potassium voltage-gated channel subfamily KQT member 2

Curated causal relations that act on it:
1. KCNQ3 (Potassium voltage-gated channel subfamily KQT member 3) up-regulates the activity of KCNQ2 by binding.
  Evidence (PMID 9836639; Rattus norvegicus, neuron): The M-current regulates the subthreshold electrical excitability of many neurons, determining their firing properties and responsiveness to synaptic input. To date, however, the genes that encode subunits of this important channel have not been identified. The biophysical properties, sensitivity to pharmacological blockade, and expression pattern of the KCNQ2 and KCNQ3 potassium channels were determined. It is concluded that both these subunits contribute to the native M-current.
2. ezogabine (chemical) up-regulates KCNQ2 by chemical activation.
  Evidence (Other; Homo sapiens; Selleck;anticonvulsant for KCNQ2/3 currents)
3. PRKCA (Protein kinase C alpha type) up-regulates the quantity of KCNQ2 by phosphorylation at Ser558 (SKRKFKEsLRPYDVM).
  Evidence (PMID 12754513; Cricetulus griseus, CHO cell): Phosphorylation of KCNQ2 channels was increased by muscarinic stimulation; this was prevented either by coexpression with AKAP(DeltaA) or pretreatment with PKC inhibitors that compete with diacylglycerol. These inhibitors also reduced muscarinic inhibition of M-current.   These results suggest that Ser534 and 541 are key sites for PKC phosphorylation, although we have not ruled out the possibility that other PKC sites are involved in this process.
4. PRKCA (Protein kinase C alpha type) up-regulates the activity of KCNQ2 by phosphorylation at Ser551 (CVMRFLVsKRKFKES).
  Evidence (PMID 12754513; Cricetulus griseus, CHO cell): Phosphorylation of KCNQ2 channels was increased by muscarinic stimulation; this was prevented either by coexpression with AKAP(DeltaA) or pretreatment with PKC inhibitors that compete with diacylglycerol. These inhibitors also reduced muscarinic inhibition of M-current.   These results suggest that Ser534 and 541 are key sites for PKC phosphorylation, although we have not ruled out the possibility that other PKC sites are involved in this process.